((1-ethylpyrrolidin-2-yl) methyl)-4-hydroxy-7-methoxy-quinoline-3-carboxamide
Mus musculus, Comparative Toxicogenomics Database, MeSH C559381

((1-ethylpyrrolidin-2-yl) methyl)-4-hydroxy-7-methoxy-quinoline-3-carboxamide results in decreased expression of mRNA:
- Gata3 (PMID 21195814)

((1-ethylpyrrolidin-2-yl) methyl)-4-hydroxy-7-methoxy-quinoline-3-carboxamide results in increased expression of protein:
- Ifng (PMID 21195814)

((1-ethylpyrrolidin-2-yl) methyl)-4-hydroxy-7-methoxy-quinoline-3-carboxamide results in increased secretion of protein:
- Ifng (PMID 21195814)

((1-ethylpyrrolidin-2-yl) methyl)-4-hydroxy-7-methoxy-quinoline-3-carboxamide results in increased expression of mRNA:
- Tbx21 (PMID 21195814)
